MNXR111940: R08395

Reaction: (2E)-geranyl diphosphate (MNXM100) = diphosphate (MNXM11) + (-)-car-3-ene (MNXM735761)
Mass and charge balanced.
EC numbers: 4.2.3; 4.2.3.-

The same reaction in each source database:
- KEGG R08395: Geranyl diphosphate <=> Car-3-ene + Diphosphate
- MetaCyc RXN-8575: geranyl diphosphate => (-)-3-carene + diphosphate
- Rhea 32695: (2E)-geranyl diphosphate = (-)-car-3-ene + diphosphate
- ModelSEED rxn12057 (R08395): Geranyldiphosphate = PPi + H+ + Car-3-ene
